Thiourea Artificial Ion Transporter Superfamily (Transporter Classification Database)

Members of this superfamily include man-made molecules that transport ions via compounds containing thiourea.
2.B.15 -
The Bis/Tris-thiourea Tripodal-based Chloride Carrier (TUT-CC) Family
2.B.53 -
The Thiourea Anionophore (TUAP) Family